Enzyme: 2,4,6-trichlorophenol monooxygenase
EC 1.14.14.173
Class: Oxidoreductases > Acting on paired donors, with incorporation or reduction of molecular oxygen > With reduced flavin or flavoprotein as one donor, and incorporation of one atom of oxygen into the other donor
Systematic name: 2,4,6-trichlorophenol,FADH2:oxygen oxidoreductase (dechlorinating)
Also called: tcpA (gene name)

[Reaction]
2,4,6-trichlorophenol + FADH2 + O2 = 6-chloro-2-hydroxy-1,4-benzoquinone + 2 Cl- + FAD (overall reaction)
(1a) 2,4,6-trichlorophenol + FADH2 + O2 = 2,6-dichloro-1,4-benzoquinone + Cl- + FAD + H2O
(1b) 2,6-dichloro-1,4-benzoquinone + H2O = 6-chloro-2-hydroxy-1,4-benzoquinone + Cl-

[Reactions in KEGG]
2,4,6-Trichlorophenol + FADH2 + Oxygen <=> 2-Chloro-6-hydroxy-1,4-benzoquinone + 2 Cl- + FAD (R13143)
2,4,6-Trichlorophenol + FADH2 + Oxygen <=> 2,6-Dichloro-p-benzoquinone + FAD + H2O + Cl- (R05449)
2,6-Dichloro-p-benzoquinone + H2O <=> 2-Chloro-6-hydroxy-1,4-benzoquinone + Cl- (R13142)

[Substrates]
2,4,6-trichlorophenol; FADH2; O2; 2,6-dichloro-1,4-benzoquinone; H2O

[Products]
6-chloro-2-hydroxy-1,4-benzoquinone; Cl-; FAD; 2,6-dichloro-1,4-benzoquinone; H2O

[Pathways]
Chlorocyclohexane and chlorobenzene degradation (map00361)
Microbial metabolism in diverse environments (map01120)

[Comment]
The enzyme, characterized from Cupriavidus pinatubonensis, participates in the degradation of 2,4,6-trichlorophenol, a compound that has been used for decades as a wood preservative. The enzyme is a multifunctional flavin-dependent monooxygenase that catalyses two different reactions to displace two chlorine atoms, a monooxygenase reaction followed by a hydrolysis reaction that takes advantage of the reactivity of the product of the first reaction, 2,6-dichloro-1,4-benzoquinone [2]. The large amount of FADH2 that is required is generated by a dedicated flavin reductase (TcpB). cf. EC 1.14.14.172, 3,5,6-trichloropyridin-2-ol monooxygenase.

[Orthologs]
chlorophenol-4-monooxygenase (tftD, K15246)
3,5,6-trichloropyridin-2-ol/2,4,6-trichlorophenol monooxygenase (tcpA, K24293)

[History]
EC 1.14.14.173 created 2020, modified 2022

[References]
Louie TM et al. Genetic and biochemical characterization of a 2,4,6-trichlorophenol degradation pathway in Ralstonia eutropha JMP134. J Bacteriol 184:3492-500 (2002) PMID:12057943
Xun L and Webster CM. A monooxygenase catalyzes sequential dechlorinations of 2,4,6-trichlorophenol by oxidative and hydrolytic reactions. J Biol Chem 279:6696-700 (2004) PMID:14662756
Hayes RP et al. Structural and catalytic differences between two FADH(2)-dependent monooxygenases: 2,4,5-TCP 4-monooxygenase (TftD) from Burkholderia cepacia AC1100 and 2,4,6-TCP 4-monooxygenase (TcpA) from Cupriavidus necator JMP134. Int J Mol Sci 13:9769-9784 (2012) PMID:22949829
